Organisms with evidence: Bacteroides fragilis, Escherichia coli K-12 substr. MG1655, Shewanella oneidensis MR-1, Xanthomonas campestris pv. campestris
Source: MetaCyc

Reactions in order:
1. N-acetyl-D-glucosamine + ATP => N-acetyl-D-glucosamine 6-phosphate + H+ + ADP (EC 2.7.1.59)
   enzyme: N-acetyl-D-glucosamine kinase [Escherichia coli], encoded by nagK (b1119); inhibited by ADP; located in cytosol
   enzyme: N-acetylglucosamine kinase [Bacteroides fragilis], encoded by rokA (Q5GBH5)
   enzyme: N-acetylglucosamine kinase, gene not recorded
2. N-acetyl-D-glucosamine 6-phosphate + H2O => D-glucosamine 6-phosphate + acetate (EC 3.5.1.25)
   enzyme: N-acetylglucosamine-6-phosphate deacetylase [Escherichia coli], encoded by nagA (b0677); cofactors: Zn2+; inhibited by acetate (competitive), D-glucosamine 6-phosphate (noncompetitive), β-D-fructofuranose 6-phosphate; located in cytosol
   enzyme: N-acetylglucosamine-6-phosphate deacetylase [Vibrio cholerae], encoded by nagA (VC_0994); activated by Co2+; inhibited by Cu2+, EDTA, p-chloromercuribenzoate, N-ethylmaleimide
   enzyme: N-acetylglucosamine-6-phosphate deacetylase [Streptococcus sanguinis], encoded by nagA (A3CQ16)
3. D-glucosamine 6-phosphate + H2O <=> β-D-fructofuranose 6-phosphate + ammonium (EC 3.5.99.6)
   enzyme: glucosamine-6-phosphate deaminase [Escherichia coli], encoded by nagB (b0678); activated by N-acetyl-D-glucosamine 6-phosphate (allosteric), URIDYLYL-PII (allosteric), putative N-acetylmannosamine-6-phosphate epimerase (allosteric), PTSH-MONOMER (allosteric); inhibited by 2-deoxy-2-amino glucitol-6-phosphate (competitive); located in cytosol
   enzyme: glucosamine-6-phosphate deaminase [Streptococcus sanguinis], encoded by nagB (SSA_0746)
   enzyme: glucosamine-6-phosphate deaminase [Thermococcus kodakarensis], encoded by glmD (TK1755)
   enzyme: glucosamine 6-phosphate isomerase [Giardia intestinalis], encoded by GPI1 (O97439); inhibited by 2-deoxy-2-amino glucitol-6-phosphate (competitive), N-ethylmaleimide, iodoacetamide; located in cytosol

Genes (6): nagK, rokA, nagA, nagB, glmD, GPI1

This is the pathway N-acetylglucosamine degradation II

Identifier: PWY-6517
Pathway class: N-acetylglucosamine degradation
Sub-pathways: N-acetylglucosamine degradation I
Expected taxonomic range: Metazoa; Fungi; Bacteria
References: PMID 20081036

Summary:
N-acetyl-β-D-glucosamine, which is relatively abundant in nature, being a constituent of chitosan, chitin, the cell walls of fungi as well as the cell walls, capsular polysaccharides, and outer membranes of bacteria, is an excellent total source of carbon, energy and nitrogen.

In some organisms N-acetyl-β-D-glucosamine is transported into the cell by a PTS system which phosphoylates it to N-acetyl-D-glucosamine 6-phosphate (see N-acetylglucosamine degradation I). In other organisms the compound is transported by different types of transporters, without being phosphorylated. In these cases phosphorylation occurs intracellularly by the enzyme N-acetyl-D-glucosamine kinase. Following the sequential removal of its acetyl and amino groups, it enters glycolysis as β-D-fructofuranose 6-phosphate and hence flows through the pathways of central metabolism to satisfy the cell's need for precursor metabolites, reducing power, and metabolic energy [PMID 20081036].
